Regulation of Expression and Function of Type I Classical Cadherins

Organism: Homo sapiens
Source: Reactome R-HSA-9764274; GO: regulation of cell-cell adhesion mediated by cadherin (GO:2000047)

The cadherin superfamily is made of transmembrane glycoproteins involved in calcium-dependent cell-cell adhesion and cell-cell recognition (reviewed in Gul et al. 2015). The human type I subfamily of classical cadherins includes CDH1 (E-cadherin), CDH2 (N-cadherin), CDH3 (P-cadherin), CDH4 (R-cadherin), and CDH15 (M-cadherin) (reviewed in Gul et al. 2015). Like other classical cadherins, Type I cadherins possess five extracellular cadherin domains (EC1-5), which drive cell-cell adhesion through formation of trans-dimers, usually trans-homodimers (also known as homotypic dimers), between two identical cadherin molecules expressed on plasma membranes on two adjacent cells (reviewed in Brasch et al. 2012). Type I classical cadherins contain a conserved tryptophan residue at the second position of their EC1 domain, while Type II cadherins contain two conserved tryptophan residues at positions 2 and 4 of their EC1 domain (reviewed in Brasch et al. 2012). These tryptophan residues directly participate in formation of cadherin trans-dimers (reviewed in Brasch et al. 2012). Type I cadherin also contain a conserved diproline motif, with two proline residues at position 5 and 6 of their EC1 domain (reviewed in Brasch et al. 2012). The diproline motif increases the specificity of Type I cadherins for binding identical cadherin molecules, thus favoring formation of homotypic dimers, while Type II cadherins also engage in formation of heterotypic dimers (reviewed in Brasch et al. 2012).
Homotypic trans-dimers of CDH1, also known as epithelial cadherin, are a central complex in adherens junctions of polarized epithelia (reviewed in Zhang et al. 2023). Loss-of-function missense mutations in CDH1 are an underlying cause of about 30% of cases of hereditary diffuse gastric cancer (HDGC), and a polymorphism in CDH1 gene promoter has also been associated with increased gastric cancer risk (reviewed in Li et al. 2014). CDH1 is frequently downregulated in tumors of epithelial origin and is considered to be a tumor suppressor gene (reviewed in Bruner and Derksen 2018). Loss of CDH1 expression promotes epithelial-to-mesenchymal transition (EMT), implicated in tumor invasiveness (reviewed in Bruner and Derksen 2018).
PMID: 38045551, 22555008, 28268172, 25276428, 28507022

Parent pathway: Regulation of Homotypic Cell-Cell Adhesion
Contains the pathways:
- Regulation of CDH1 Expression and Function

Genes (sub-pathways included) (170): ADRM1, AGO1, AGO2, AGO3, AGO4, ANK3, ARHGAP32, ARID1A, BANP, CANX, CBLL1, CDH1, CSNK2A1, CSNK2A2, CSNK2A3, CSNK2B, CTBP1, CTBP2, CTNNA1, CTNNB1, CTNND1, CTSB, CTSL, CTSS, DAD1, DDOST, DNM2, DNTTIP1, EED, EPS15, EZH2, FOXA2, FOXJ2, FOXP2, FOXQ1, FURIN, FYN, GANAB, H2AB1, H2AC14, H2AC18, H2AC20, H2AC4, H2AC6, H2AC7, H2AJ, H2AX, H2AZ2, H2BC1, H2BC11, H2BC12, H2BC12L, H2BC13, H2BC14, H2BC15, H2BC17, H2BC21, H2BC26, H2BC3, H2BC4, H2BC5, H2BC9, H3-3A, H3C1, H3C15, H4C1, HDAC1, HDAC2, JUP, KDM1A, KLF4, KLF9, KMT5A, MAPK1, MAPK3, MCRIP1, MDM2, MIR10B, MIR9-1, MIR9-2, MIR9-3, MOGS, MOV10, MPHOSPH8, MTBP, MYC, MYCN, OST4, OSTC, PCSK6, PCSK7, PIP5K1C, PKM, POMT1, POMT2, PRKCSH, PSMA1, PSMA2, PSMA3, PSMA4, PSMA5, PSMA6, PSMA7, PSMB1, PSMB2, PSMB3, PSMB4, PSMB5, PSMB6, PSMB7, PSMC1, PSMC2, PSMC3, PSMC4, PSMC5, PSMC6, PSMD1, PSMD11, PSMD12, PSMD13, PSMD14, PSMD2, PSMD3, PSMD6, PSMD7, PSMD8, RACK1, RB1, RBBP4, RBBP7, RPN1, RPN2, RPS27A, SEC11A, SEC11C, SEM1, SIRT1, SMARCA4, SNAI1, SNAI2, SP1, SPCS1, SPCS2, SPCS3, SRC, STRAP, STT3A, SUZ12, TCF12, TCF3, TFAP2A, TGIF2, TLE1, TMEM258, TNRC6A, TNRC6B, TNRC6C, TWIST1, TWIST2, UBA52, UBB, UBC, UCA1, VCL, WT1, ZBTB33, ZEB1, ZEB2, ZMYM2, ZNF217